The compensatory B‐cell proliferative signaling network mediated by insulin resistance
Glucose‐ or insulin resistance‐mediated β‐cell replication: PKCζ integrates the proliferative signaling. Jun Shirakawa, et al. J Diabetes Investig. 2017 Mar;8(2):149-151. PMC5334311, F1

Schematic representation of the compensatory β‐cell proliferative signaling network mediated by insulin resistance. Insulin resistance stimulates β‐cell replication through glucose, insulin or other factors, including circulating molecules secreted by other tissues. Glucose‐induced β‐cell replication is dependent on insulin receptor substrate‐2 (IRS‐2). The role of insulin/insulin receptor signaling on the ability of β‐cells to replicate in response to insulin resistance remains controversial. Activation of protein kinase Cζ (PKCζ) requires phosphoinositide 3‐kinase (PI3K) activity; however, the precise mechanism remains unclear. Mechanistic targets of rapamycin complex 1 (mTORC1) activity has also been associated with adenosine monophosphate‐activated protein kinase (AMPK), Akt, glycogen synthase kinase‐3β (GSK‐3β) and feedback signaling of p70S6K. The potential role of PKCζ in the induction of the mTORC1 pathway and cyclin D2 expression requires further investigation. 4EBP1, eukaryotic translation initiation factor 4E‐binding protein 1; CREB, cyclic adenosine monophosphate response element binding protein; ERK, extracellular signal‐regulated kinases; NFAT, nuclear factor of activated T‐cells; p70S6K, ribosomal protein S6 kinase beta‐1; Tsc2/Tsc1, tuberous sclerosis complex 2/1.

Automatic matches of the figure's words to Homo sapiens gene names (unchecked): GSK3B, TSC1, TSC2, CCND2
